Imam2013 - Metabolic network in Rhodobacter sphaeroides (iRsp1140) (BioModels MODEL1304240000): genome-scale metabolic model of Cereibacter sphaeroides
Rhodobacter sphaeroides model (Version 2 - iRsp1140)

The model has 1650 reactions, 1764 metabolites and 1140 genes. Metabolites by compartment: cytosol 1013, extracellular 502, periplasm 249.

Subsystems (reactions, genes):
- Transport, outer membrane: 232, 2
- Exchange reaction: 231, 0
- Transport, inner membrane: 231, 278
- Purine metabolism: 80, 53
- Porphyrin and chlorophyll metabolism: 59, 55
- Fatty acid biosynthesis: 53, 32
- Pyrimidine metabolism: 48, 32
- Alanine, aspartate and glutamate metabolism: 30, 34
- Arginine and proline metabolism: 29, 28
- Carotenoid biosynthesis: 28, 8
- Fatty acid metabolism: 28, 7
- Glycine, serine and threonine metabolism: 27, 27
- Glycerophospholipid metabolism: 26, 23
- Propanoate metabolism: 26, 21
- Aminoacyl-tRNA biosynthesis: 23, 76
- Phenylalanine, tyrosine and tryptophan biosynthesis: 22, 23
- Valine, leucine and isoleucine biosynthesis: 22, 15
- Cysteine and methionine metabolism: 21, 19
- Pyruvate metabolism: 21, 26
- Folate biosynthesis: 20, 12
- Pentose phosphate pathway: 20, 23
- Glycolysis / Gluconeogenesis: 17, 28
- Pentose and glucuronate interconversions: 17, 12
- Histidine metabolism: 16, 17
- Nicotinate and nicotinamide metabolism: 16, 14
- Peptidoglycan biosynthesis: 15, 17
- Dipeptide metabolism: 14, 4
- Lipopolysaccharide biosynthesis: 13, 11
- Valine, leucine and isoleucine degradation: 13, 10
- Amino sugar and nucleotide sugar metabolism: 12, 14
- Nitrogen metabolism: 12, 16
- Pantothenate and CoA biosynthesis: 12, 9
- Fructose and mannose metabolism: 11, 12
- Glyoxylate and dicarboxylate metabolism: 11, 21
- Oxidative phosphorylation: 11, 66
- Terpenoid backbone biosynthesis: 11, 10
- Vitamin B6 metabolism: 11, 7
- Riboflavin metabolism: 10, 8
- Alternate Carbon Metabolism: 10, 6
- Glutathione metabolism: 9, 14
- Lysine degradation: 9, 8
- Starch and sucrose metabolism: 9, 7
- Ubiquinone and other terpenoid-quinone biosynthesis: 9, 9
- Succinate metabolism: 8, 6
- Citrate cycle (TCA cycle): 7, 16
- Lysine biosynthesis: 7, 12
- Thiamine metabolism: 7, 7
- Sulfur metabolism: 7, 7
- Phosphonate and phosphinate metabolism: 7, 4
- Methane metabolism: 6, 8
- Butanoate metabolism: 6, 7
- Carbon fixation in photosynthetic organisms: 5, 9
- D-Alanine, D-Glutamine and D-glutamate metabolism: 4, 3
- Lipoic acid metabolism: 4, 2
- Polyketide sugar unit biosynthesis: 4, 7
- Taurine and hypotaurine metabolism: 4, 4
- Biotin metabolism: 3, 2
- Galactose metabolism: 3, 5
- Demand reactions: 3, 0
- Tyrosine metabolism: 3, 2
- PHB Synthesis: 2, 4
- Biomass production: 2, 0
- Sulfolipid biosynthesis: 2, 3
- Ascorbate and aldarate metabolism: 2, 2
- Hydrogen metabolism: 1, 2
- Lipid biosynthesis proteins: 1, 2
- One carbon pool by folate: 1, 1
- Photosynthesis proteins: 1, 9
- Selenoamino acid metabolism: 1, 1
- C5-Branched dibasic acid metabolism: 1, 1
- beta-Alanine metabolism: 1, 1
- Amino acid metabolism: 1, 3
- D-Alanine metabolism: 1, 1

Biomass reaction Biomass (Photo): 53.6466 ATP + 0.831653 L-Alanyl-tRNA + 0.437777 L-Arginyl-tRNA(Arg) + 0.144503 L-Asparaginyl-tRNA(Asn) + 0.339612 L-Aspartyl-tRNA(Asp) + 0.0725563 L-Cysteinyl-tRNA(Cys) + 0.162794 L-Glutamyl-tRNA(Glu) + 0.407291 Glutaminyl-tRNA + 0.562159 Glycyl-tRNA(Gly) + 0.138406 L-Histidyl-tRNA(His) + 0.295103 L-Isoleucyl-tRNA(Ile) + 0.55972 L-Leucyl-tRNA + 0.169501 L-Lysyl-tRNA + 0.160965 L-Methionyl-tRNA + 0.207304 L-Phenylalanyl-tRNA(Phe) + 0.329247 L-Prolyl-tRNA(Pro) + 0.278031 L-Seryl-tRNA(Ser) + 0.318272 L-Threonyl-tRNA(Thr) + 0.0640202 L-Tryptophanyl-tRNA(Trp) + 0.122553 L-Tyrosyl-tRNA(Tyr) + 0.459726 L-Valyl-tRNA(Val) + 0.063116 GTP + 0.0612705 CTP + 0.029528 UTP + 0.010573 dATP + 0.0105867 dGTP + 0.0234682 dCTP + 0.0236595 dTTP + 0.0274 [GlcNAc-(1->4)-Mur2Ac(oyl-L-Ala-g-D-Glu-A2pm-D-Ala-D-Ala)]n- + 0.00834 LPS + 0.08905 Phosphatidylethanolamine + 0.100182 Phosphatidylglycerol + 0.044525 Phosphatidylcholine + 0.002783 Cardiolipin + 0.027828 Sulfoquinovosyldiacylglycerol + 0.00317621 Bacteriochlorophylla + 0.00142908 Spheroidene + 0.00214 NAD + 5e-05 NADH + 0.000129 NADP + 0.000398 NADPH + 3e-06 Succinyl-CoA + 5e-05 Acetyl-CoA + 5.9e-05 CoA + 1e-05 FAD + 0.049752 5-Methyltetrahydrofolate + 0.000995 AMP + 0.00299 D-Glucose1-phosphate + 0.03483 Putrescine + 0.00697 Spermidine + 5.9e-05 S-Adenosyl-L-methionine + 5.9e-05 Thiamindiphosphate + 5.9e-05 HemeO + 5.9e-05 Riboflavin + 5.9e-05 di-trans,poly-cis-Undecaprenyldiphosphate + 5.9e-05 2-Octaprenylphenol + 5.9e-05 Glutathione + 5.9e-05 Biotinyl-5'-AMP => 53.6157 ADP + 53.6157 Orthophosphate + 53.6157 H2O + 53.6157 H + 0.28447 Diphosphate + 0.831653 tRNA(Ala) + 0.437777 tRNA(Arg) + 0.144503 tRNA(Asn) + 0.339612 tRNA(Asp) + 0.0725563 tRNA(Cys) + 0.162794 tRNA(Glu) + 0.407291 tRNA(Gln) + 0.562159 tRNA(Gly) + 0.138406 tRNA(His) + 0.295103 tRNA(Ile) + 0.55972 tRNA(Leu) + 0.169501 tRNA(Lys) + 0.160965 tRNA(Met) + 0.207304 tRNA(Phe) + 0.329247 tRNA(Pro) + 0.278031 tRNA(Ser) + 0.318272 tRNA(Thr) + 0.0640202 tRNA(Trp) + 0.122553 tRNA(Tyr) + 0.459726 tRNA(Val)

Biomass reaction Biomass (Aero): 48.8796 ATP + 0.817579 L-Alanyl-tRNA + 0.430368 L-Arginyl-tRNA(Arg) + 0.142057 L-Asparaginyl-tRNA(Asn) + 0.333865 L-Aspartyl-tRNA(Asp) + 0.0713284 L-Cysteinyl-tRNA(Cys) + 0.160039 L-Glutamyl-tRNA(Glu) + 0.400398 Glutaminyl-tRNA + 0.552645 Glycyl-tRNA(Gly) + 0.136063 L-Histidyl-tRNA(His) + 0.290109 L-Isoleucyl-tRNA(Ile) + 0.550248 L-Leucyl-tRNA + 0.166633 L-Lysyl-tRNA + 0.158241 L-Methionyl-tRNA + 0.203795 L-Phenylalanyl-tRNA(Phe) + 0.323675 L-Prolyl-tRNA(Pro) + 0.273326 L-Seryl-tRNA(Ser) + 0.312886 L-Threonyl-tRNA(Thr) + 0.0629368 L-Tryptophanyl-tRNA(Trp) + 0.120479 L-Tyrosyl-tRNA(Tyr) + 0.451946 L-Valyl-tRNA(Val) + 0.0934719 GTP + 0.0907388 CTP + 0.0437295 UTP + 0.0185403 dATP + 0.0185643 dGTP + 0.0411528 dCTP + 0.0414882 dTTP + 0.0274 [GlcNAc-(1->4)-Mur2Ac(oyl-L-Ala-g-D-Glu-A2pm-D-Ala-D-Ala)]n- + 0.00834 LPS + 0.077027 Phosphatidylethanolamine + 0.086655 Phosphatidylglycerol + 0.038513 Phosphatidylcholine + 0.002407 Cardiolipin + 0.024071 Sulfoquinovosyldiacylglycerol + 6.76934e-05 Spheroidenone + 0.00214 NAD + 5e-05 NADH + 0.000129 NADP + 0.000398 NADPH + 3e-06 Succinyl-CoA + 5e-05 Acetyl-CoA + 5.9e-05 CoA + 1e-05 FAD + 0.049752 5-Methyltetrahydrofolate + 0.000995 AMP + 0.00299 D-Glucose1-phosphate + 0.03483 Putrescine + 0.00697 Spermidine + 5.9e-05 S-Adenosyl-L-methionine + 5.9e-05 Thiamindiphosphate + 5.9e-05 Pyridoxalphosphate + 5.9e-05 HemeO + 5.9e-05 Riboflavin + 5.9e-05 di-trans,poly-cis-Undecaprenyldiphosphate + 5.9e-05 Ubiquinone + 5.9e-05 Glutathione + 5.9e-05 Biotinyl-5'-AMP => 48.8341 ADP + 48.8341 Orthophosphate + 48.8341 H2O + 48.8341 H + 0.28447 Diphosphate + 0.817579 tRNA(Ala) + 0.430368 tRNA(Arg) + 0.142057 tRNA(Asn) + 0.333865 tRNA(Asp) + 0.0713284 tRNA(Cys) + 0.160039 tRNA(Glu) + 0.400398 tRNA(Gln) + 0.552645 tRNA(Gly) + 0.136063 tRNA(His) + 0.290109 tRNA(Ile) + 0.550248 tRNA(Leu) + 0.166633 tRNA(Lys) + 0.158241 tRNA(Met) + 0.203795 tRNA(Phe) + 0.323675 tRNA(Pro) + 0.273326 tRNA(Ser) + 0.312886 tRNA(Thr) + 0.0629368 tRNA(Trp) + 0.120479 tRNA(Tyr) + 0.451946 tRNA(Val)